MNXR202347: reaction in the MetaNetX namespace

Reaction: PMF (MNXM01) [side 1] + Na(+) (MNXM27) [side 2] + serotonin (MNXM357) [side 2] + K(+) (MNXM95) [side 1] = PMF (MNXM01) [side 2] + Na(+) (MNXM27) [side 1] + serotonin (MNXM357) [side 1] + K(+) (MNXM95) [side 2]
Mass and charge balanced. Transport between compartments.
Compounds:
- PMF (MNXM01; mnx:PMF), H, charge 1, SMILES [H+]
- Na(+) (MNXM27; chebi:29101), Na, charge 1, SMILES [Na+]
- serotonin (MNXM357; chebi:350546), C10H13N2O, charge 1, SMILES [NH3+]CCC1=CNC2=C1C=C(O)C=C2
- K(+) (MNXM95; chebi:29103), K, charge 1, SMILES [K+]

The same reaction in each source database:
- Rhea 75839: serotonin(out) + K(+)(in) + Na(+)(out) + H(+)(in) = serotonin(in) + K(+)(out) + Na(+)(in) + H(+)(out)
